Organism: Endomicrobium trichonymphae

Sub-pathway: deamido-NAD(+) from nicotinate D-ribonucleotide
Step 1 of 1: Probable nicotinate-nucleotide adenylyltransferase, gene nadD (TGRD_377), UniProt B1H028, EC 2.7.7.18
  nicotinate beta-D-ribonucleotide + ATP + H(+) = deamido-NAD(+) + diphosphate [RHEA:22860]
  Function: Catalyzes the reversible adenylation of nicotinate mononucleotide (NaMN) to nicotinic acid adenine dinucleotide (NaAD).
  Evidence for the pathway: by sequence model

Pathway: NAD(+) biosynthesis (cofactor biosynthesis) in Endomicrobium trichonymphae.
